REL (Homo sapiens): relations recorded in PhosphoSitePlus

REL has its phosphorylation controlled by CHUK [PMID 17072339]; IKBKB [PMID 17072339].
REL has its state changed by CHUK [PMID 9135156, 9315679, 9721103, 9914500, 10593898, 17072339]; IKBKB [PMID 9135156, 9315679, 9721103, 9914500, 10593898, 17072339].